Organism: Homo sapiens

Steps (the source gives no order; links and order are inferred where one step's product is used by another):

Step 1.
Phosphatidylcholine => Choline + Phosphatidic acid
Catalysed by: PLD1-2 {active}
Where:
  PLD1-2 {active} = any of PLD2, PLD1
Evidence (PubMed): 19114562
Next: step 2, step 26

Step 2. Complex assembly
Raptor (RPTOR) + mTOR/GBL/PRAS40/DEPTOR {inactive} => mTORC1/PRAS40/DEPTOR {inactive, form 2} [cytoplasm]
Catalysed by: Phosphatidic acid
Where:
  mTOR/GBL/PRAS40/DEPTOR {inactive} = complex of DEPTOR, mTOR, GBL (MLST8), PRAS40 (AKT1S1)
  mTORC1/PRAS40/DEPTOR {inactive, form 2} = complex of DEPTOR, mTOR, GBL (MLST8), Raptor (RPTOR), PRAS40 (AKT1S1)
Evidence (PubMed): 19114562, 11729323
Next: step 3

Step 3. Transport
mTORC1/PRAS40/DEPTOR {inactive, form 2} [cytoplasm] => mTORC1/PRAS40/DEPTOR {inactive, form 2} [perinuclear region of cytoplasm]
Catalysed by: RagA-B/GTP/RagC-D/GDP
Activated by: the process Amino Acids
Where:
  RagA-B/GTP/RagC-D/GDP = complex of RagA-B, GDP, RagC-D, GTP
  RagA-B = any of RagA (RRAGA), RagB (RRAGB)
  RagC-D = any of RagC (RRAGC), RagD (RRAGD)
Evidence (PubMed): 18604198, 18497260
Next: step 25, step 4

Step 4. Complex assembly
mTORC1/PRAS40/DEPTOR {inactive, form 2} [perinuclear region of cytoplasm] => DEPTOR {phosphorylated residue} + PRAS40 (AKT1S1) {O-phospho-L-threonine at 246} + mTORC1 {active}
Catalysed by: RHEB/GTP {active} | Akt1 {active, O-phospho-L-threonine at 308} [plasma membrane]
Where:
  mTORC1 {active} = complex of mTOR, GBL (MLST8), Raptor (RPTOR)
  RHEB/GTP {active} = complex of RHEB, GTP
Evidence (PubMed): 17510057, 17277771, 19446321, 12869586, 17386266, 12820960
Next: step 16, step 19, step 20, step 23, step 21, step 24, step 9, step 5, step 22, step 6

Step 5. Complex assembly
eIF3/p70S6K [nucleus] => eIF3 + p70S6K (RPS6KB1) {O-phospho-L-serine at 394, O-phospho-L-serine at 434, O-phospho-L-serine at 441, O-phospho-L-threonine at 444, O-phospho-L-serine at 447}
Catalysed by: mTORC1 {active}
Where:
  eIF3/p70S6K = complex of eIF3, p70S6K (RPS6KB1)
Evidence (PubMed): 12604610, 16286006, 1496022, 11914378, 10567431, 9271440
Next: step 6

Step 6.
p70S6K (RPS6KB1) {O-phospho-L-serine at 394, O-phospho-L-serine at 434, O-phospho-L-serine at 441, O-phospho-L-threonine at 444, O-phospho-L-serine at 447} => p70S6K (RPS6KB1) {O-phospho-L-serine at 394, O-phospho-L-threonine at 412, O-phospho-L-serine at 434, O-phospho-L-serine at 441, O-phospho-L-threonine at 444, O-phospho-L-serine at 447}
Catalysed by: mTORC1 {active}
Evidence (PubMed): 12604610, 9465032, 9271440
Next: step 7

Step 7.
p70S6K (RPS6KB1) {O-phospho-L-serine at 394, O-phospho-L-threonine at 412, O-phospho-L-serine at 434, O-phospho-L-serine at 441, O-phospho-L-threonine at 444, O-phospho-L-serine at 447} => p70S6K (RPS6KB1) {O-phospho-L-threonine at 252, O-phospho-L-serine at 394, O-phospho-L-threonine at 412, O-phospho-L-serine at 434, O-phospho-L-serine at 441, O-phospho-L-threonine at 444, O-phospho-L-serine at 447}
Catalysed by: PDK1 (PDPK1) {O-phospho-L-serine at 241}
Evidence (PubMed): 9445476, 9427642
Next: step 11, step 8, step 12, step 9, step 14, step 15

Step 8.
IRS1 => IRS1 {O-phospho-L-serine at 270}
Catalysed by: p70S6K (RPS6KB1) {O-phospho-L-threonine at 252, O-phospho-L-serine at 394, O-phospho-L-threonine at 412, O-phospho-L-serine at 434, O-phospho-L-serine at 441, O-phospho-L-threonine at 444, O-phospho-L-serine at 447}
Evidence (PubMed): 18952604
Next: step 9

Step 9.
IRS1 {O-phospho-L-serine at 270} => IRS1 {O-phospho-L-serine at 270, O-phospho-L-serine at 307, O-phospho-L-serine at 636, O-phospho-L-serine at 1101}
Catalysed by: mTORC1 {active} | p70S6K (RPS6KB1) {O-phospho-L-threonine at 252, O-phospho-L-serine at 394, O-phospho-L-threonine at 412, O-phospho-L-serine at 434, O-phospho-L-serine at 441, O-phospho-L-threonine at 444, O-phospho-L-serine at 447}
Evidence (PubMed): 18952604, 15306821, 17709744, 11287630, 15249583
Next: step 10

Step 10.
Negative regulators: IRS1 {O-phospho-L-serine at 270, O-phospho-L-serine at 307, O-phospho-L-serine at 636, O-phospho-L-serine at 1101}
Evidence (PubMed): 18952604, 17709744, 15249583

Step 11. Complex assembly
PDCD4/eIF4A {inactive} [cytoplasm] => eIF4A (EIF4A1) + PDCD4 {inactive, O-phospho-L-serine at 67}
Catalysed by: p70S6K (RPS6KB1) {O-phospho-L-threonine at 252, O-phospho-L-serine at 394, O-phospho-L-threonine at 412, O-phospho-L-serine at 434, O-phospho-L-serine at 441, O-phospho-L-threonine at 444, O-phospho-L-serine at 447}
Where:
  PDCD4/eIF4A {inactive} = complex of eIF4A (EIF4A1), PDCD4
Evidence (PubMed): 12482958, 17053147
Next: step 13

Step 12.
eIF4B => eIF4B {O-phospho-L-serine at 422} [translation preinitiation complex]
Catalysed by: p70S6K (RPS6KB1) {O-phospho-L-threonine at 252, O-phospho-L-serine at 394, O-phospho-L-threonine at 412, O-phospho-L-serine at 434, O-phospho-L-serine at 441, O-phospho-L-threonine at 444, O-phospho-L-serine at 447}
Evidence (PubMed): 16286006, 15071500
Next: step 13

Step 13.
eIF4A (EIF4A1) => eIF4A (EIF4A1) {active}
Catalysed by: eIF4B {O-phospho-L-serine at 422} [translation preinitiation complex]
Evidence (PubMed): 11418588

Step 14. Complex assembly
p70S6K (RPS6KB1) {O-phospho-L-threonine at 252, O-phospho-L-serine at 394, O-phospho-L-threonine at 412, O-phospho-L-serine at 434, O-phospho-L-serine at 441, O-phospho-L-threonine at 444, O-phospho-L-serine at 447} + SKAR/EJC/mRNA cap binding complex => SKAR/EJC/mRNA cap binding complex/p70S6K
Where:
  SKAR/EJC/mRNA cap binding complex = complex of EJC, mRNA cap binding complex, SKAR (POLDIP3)
  SKAR/EJC/mRNA cap binding complex/p70S6K = complex of p70S6K (RPS6KB1) {O-phospho-L-threonine at 252, O-phospho-L-serine at 394, O-phospho-L-threonine at 412, O-phospho-L-serine at 434, O-phospho-L-serine at 441, O-phospho-L-threonine at 444, O-phospho-L-serine at 447}, EJC, mRNA cap binding complex, SKAR (POLDIP3)
Evidence (PubMed): 15341740, 18423201
Next: positive regulation of translational initiation

Step 15.
eEF2K => eEF2K {inactive, O-phospho-L-serine at 366}
Catalysed by: p70S6K (RPS6KB1) {O-phospho-L-threonine at 252, O-phospho-L-serine at 394, O-phospho-L-threonine at 412, O-phospho-L-serine at 434, O-phospho-L-serine at 441, O-phospho-L-threonine at 444, O-phospho-L-serine at 447}
Activated by: the process reduction of cytosolic calcium ion concentration
Evidence (PubMed): 11500364

Step 16. Complex assembly
YY1 [nucleus] + PGC1A (PPARGC1A) [nucleus] + mTORC1 {active} => mTORC1/PGC1A/YY1 {active} [nucleus]
Where:
  mTORC1/PGC1A/YY1 {active} = complex of mTOR, GBL (MLST8), Raptor (RPTOR), PGC1A (PPARGC1A), YY1
Evidence (PubMed): 18046414
Next: step 18, step 17

Step 17. Gene expression
Product: PGC1A (PPARGC1A)
Takes place in: nucleus
Activated by: mTORC1/PGC1A/YY1 {active}
Evidence (PubMed): 18046414
Next: step 16

Step 18. Gene expression
Product: Cytochrome C (CYCS)
Activated by: mTORC1/PGC1A/YY1 {active} [nucleus]
Evidence (PubMed): 18046414

Step 19. Transport with reaction
TIFIA (RRN3) [cytoplasm] => TIFIA (RRN3) {O-phospho-L-serine at 44} [nucleus]
Catalysed by: CDK2/Cyclin E1 | mTORC1 {active}
Where:
  CDK2/Cyclin E1 = complex of Cyclin E1 (CCNE1), CDK2
Evidence (PubMed): 15004009
Next: rRNA transcription

Step 20. Complex assembly
ULK1-2/ATG13/FIP200 + mTORC1 {active} => mTORC1/ULK1-2/ATG13/FIP200
Where:
  ULK1-2/ATG13/FIP200 = complex of ULK1-2, ATG13, FIP200 (RB1CC1)
  ULK1-2 = any of ULK1, ULK2
  mTORC1/ULK1-2/ATG13/FIP200 = complex of mTOR, GBL (MLST8), Raptor (RPTOR), ULK1-2 {inactive}, ATG13 {phosphorylated residue}, FIP200 (RB1CC1)
  ULK1-2 {inactive} = any of ULK1, ULK2
Evidence (PubMed): 19258318, 19211835, 19225151
Next: macroautophagy

Step 21.
4E-BP1/eIF4E {inactive, form 2} => 4E-BP1/eIF4E {inactive, form 1}
Catalysed by: mTORC1 {active}
Where:
  4E-BP1/eIF4E {inactive, form 2} = complex of eIF4E, 4E-BP1 (EIF4EBP1)
  4E-BP1/eIF4E {inactive, form 1} = complex of eIF4E, 4E-BP1 (EIF4EBP1) {inactive, O-phospho-L-threonine at 37, O-phospho-L-threonine at 46}
Evidence (PubMed): 12604610, 12747827, 10364159, 12912989, 9204908, 9465032
Next: translational initiation

Step 22. Transport
SREBP1 (SREBF1) => SREBP1 (SREBF1) [nucleus]
Catalysed by: mTORC1 {active}
Evidence (PubMed): 18762023
Next: lipid biosynthetic process

Step 23. Complex assembly
14-3-3 family + PRAS40 (AKT1S1) {O-phospho-L-threonine at 246} => PRAS40/14-3-3 family {inactive}
Where:
  14-3-3 family = any of YWHAH, YWHAZ, YWHAQ, YWHAS (SFN), 14-3-3 E (YWHAE), YWHAG, YWHAB
  PRAS40/14-3-3 family {inactive} = complex of 14-3-3 family, PRAS40 (AKT1S1) {O-phospho-L-threonine at 246}
Evidence (PubMed): 17277771

Step 24.
CLIP170 => CLIP170 {phosphorylated residue}
Catalysed by: mTORC1 {active}
Evidence (PubMed): 12231510

Step 25. Complex assembly
mTORC1/PRAS40/DEPTOR {inactive, form 2} [perinuclear region of cytoplasm] + PML => mTORC1/PRAS40/DEPTOR/PML {inactive} [perinuclear region of cytoplasm]
Where:
  mTORC1/PRAS40/DEPTOR/PML {inactive} = complex of DEPTOR, mTOR, GBL (MLST8), Raptor (RPTOR), PRAS40 (AKT1S1), PML
Evidence (PubMed): 16915281

Step 26. Complex assembly
mTOR/GBL/SIN1/PROTOR1/DEPTOR {inactive} + RICTOR => mTORC2/DEPTOR {inactive}
Catalysed by: Phosphatidic acid
Where:
  mTOR/GBL/SIN1/PROTOR1/DEPTOR {inactive} = complex of PROTOR1 (PRR5), DEPTOR, mTOR, GBL (MLST8), SIN1 (MAPKAP1)
  mTORC2/DEPTOR {inactive} = complex of PROTOR1 (PRR5), DEPTOR, mTOR, RICTOR, GBL (MLST8), SIN1 (MAPKAP1)
Evidence (PubMed): 19114562, 11729323
Next: step 28

Step 27. Complex assembly
TSC1/TSC2/14-3-3 family {inactive} + REDD1 (DDIT4) => REDD1/14-3-3 family + TSC1/TSC2 {active}
Where:
  TSC1/TSC2/14-3-3 family {inactive} = complex of TSC1, TSC2, 14-3-3 family
  REDD1/14-3-3 family = complex of REDD1 (DDIT4), 14-3-3 family
  TSC1/TSC2 {active} = complex of TSC1, TSC2
Evidence (PubMed): 15545625, 18198340
Next: step 35, step 43, step 28, step 36, step 37, step 42

Step 28. Complex assembly
mTORC2/DEPTOR {inactive} => DEPTOR {phosphorylated residue} + mTORC2 {active}
Catalysed by: TSC1/TSC2 {active}
Where:
  mTORC2 {active} = complex of PROTOR1 (PRR5), mTOR, GBL (MLST8), RICTOR, SIN1 (MAPKAP1)
Evidence (PubMed): 19446321, 18411301
Next: step 29, step 32, step 34, regulation of protein stability, regulation of actin cytoskeleton organization

Step 29.
SGK1 => SGK1 {O-phospho-L-serine at 422}
Catalysed by: mTORC2 {active}
Evidence (PubMed): 18925875
Next: step 30

Step 30.
SGK1 {O-phospho-L-serine at 422} => SGK1 {active, O-phospho-L-threonine at 256, O-phospho-L-serine at 422} [nucleus]
Catalysed by: PDK1 (PDPK1) {O-phospho-L-serine at 241}
Evidence (PubMed): 11500365, 10357815, 12912918
Next: step 31

Step 31.
Negative regulators: SGK1 {active, O-phospho-L-threonine at 256, O-phospho-L-serine at 422} [nucleus]

Step 32.
Akt1 {active, O-phospho-L-threonine at 308} [plasma membrane] => Akt1 {active, O-phospho-L-threonine at 308, O-phospho-L-serine at 473}
Catalysed by: mTORC2 {active}
Evidence (PubMed): 16919458, 17461779, 17599906, 17043309, 18411301, 16962653, 17141160, 18566587, 15718470
Next: step 33

Step 33.
Negative regulators: Akt1 {active, O-phospho-L-threonine at 308, O-phospho-L-serine at 473}
Evidence (PubMed): 16962653, 17043309, 15718470

Step 34.
PKC alpha (PRKCA) => PKC alpha (PRKCA) {O-phospho-L-serine at 257, O-phospho-L-threonine at 638}
Catalysed by: mTORC2 {active}
Evidence (PubMed): 17141160, 18566587, 15268862

Step 35. Complex assembly
IKK beta (IKBKB) + TSC1/TSC2 {active} => TSC1/TSC2/IKK beta {inactive}
Where:
  TSC1/TSC2/IKK beta {inactive} = complex of TSC1 {O-phospho-L-serine at 487, O-phospho-L-serine at 511}, TSC2, IKK beta (IKBKB)
Evidence (PubMed): 17693255

Step 36. Complex assembly
TSC1/TSC2 {active} => TSC1 + TSC2 {inactive, O-phospho-L-serine at 939, O-phospho-L-threonine at 1462}
Catalysed by: Akt1 {active, O-phospho-L-threonine at 308} [plasma membrane]
Evidence (PubMed): 17386266, 12820960, 12172553

Step 37.
RHEB/GTP {active} => Phosphate + RHEB/GTP {inactive}
Catalysed by: TSC1/TSC2 {active}
Where:
  RHEB/GTP {inactive} = complex of RHEB, GDP
Evidence (PubMed): 12906785, 12869586, 12820960

Step 38.
RAF1-BRAF => RAF1-BRAF {active}
Catalysed by: RAS family/GDP {active}
Where:
  RAF1-BRAF = any of RAF1, BRAF
  RAF1-BRAF {active} = any of RAF1, BRAF
  RAS family/GDP {active} = complex of RAS family, GTP
  RAS family = any of H-RAS isoform 2 (HRAS), K-RAS isoform 2A (KRAS), H-RAS isoform 1 (HRAS), K-RAS isoform 2B (KRAS), N-RAS (NRAS)
Evidence (PubMed): 15342917
Next: step 39

Step 39.
MEK1-2 => MEK1-2-active (MAP2K1) {active}
Takes place in: cytoplasm
Catalysed by: RAF1-BRAF {active}
Where:
  MEK1-2 = any of MEK1 (MAP2K1), MEK2 (MAP2K2)
  MEK1-2-active (MAP2K1) {active} = any of MEK1 (MAP2K1) {O-phospho-L-serine at 218, O-phospho-L-serine at 222}, MEK2 (MAP2K2) {O-phospho-L-serine at 222, O-phospho-L-serine at 226}
Evidence (PubMed): 15342917
Next: step 40

Step 40.
Erk1-2 => Erk1-2-active (MAPK3) {active}
Catalysed by: MEK1-2-active (MAP2K1) {active} [cytoplasm]
Where:
  Erk1-2 = any of Erk1 (MAPK3), Erk2 (MAPK1)
  Erk1-2-active (MAPK3) {active} = any of Erk1 (MAPK3) {active, O-phospho-L-threonine at 201, O4'-phospho-L-tyrosine at 203}, Erk2 (MAPK1) {active, O-phospho-L-threonine at 182, O4'-phospho-L-tyrosine at 184}
Evidence (PubMed): 15851026, 15342917
Next: step 41, step 43

Step 41.
p90S6K (RPS6KA1) => p90S6K (RPS6KA1) {active, O-phospho-L-serine at 221, O-phospho-L-threonine at 359, O-phospho-L-serine at 363, O-phospho-L-serine at 380, O-phospho-L-threonine at 573, O-phospho-L-serine at 732}
Catalysed by: Erk1-2-active (MAPK3) {active}
Evidence (PubMed): 15342917
Next: step 42

Step 42.
TSC1/TSC2 {active} => TSC1/TSC2 {inactive}
Catalysed by: p90S6K (RPS6KA1) {active, O-phospho-L-serine at 221, O-phospho-L-threonine at 359, O-phospho-L-serine at 363, O-phospho-L-serine at 380, O-phospho-L-threonine at 573, O-phospho-L-serine at 732}
Where:
  TSC1/TSC2 {inactive} = complex of TSC1, TSC2 {O-phospho-L-serine at 1798}
Evidence (PubMed): 15342917

Step 43. Complex assembly
TSC1/TSC2 {active} => TSC1 + TSC2 {inactive, O-phospho-L-serine at 664}
Catalysed by: Erk1-2-active (MAPK3) {active}
Evidence (PubMed): 15851026

Step 44.
RHEB/GTP {active} => Phosphate + RHEB/GTP {inactive}
Catalysed by: TSC1/TSC2 {form 3}
Where:
  TSC1/TSC2 {form 3} = complex of TSC1, TSC2 {O-phospho-L-serine at 1379, O-phospho-L-serine at 1383, O-phospho-L-serine at 1387}
Evidence (PubMed): 14651849

Step 45. Complex assembly
14-3-3 family + mTORC1/PRAS40/DEPTOR {inactive, form 1} [cytoplasm] => mTORC1/PRAS40/DEPTOR/14-3-3 family {inactive} [cytoplasm]
Where:
  mTORC1/PRAS40/DEPTOR {inactive, form 1} = complex of Raptor (RPTOR) {O-phospho-L-serine at 722, O-phospho-L-serine at 792}, DEPTOR, mTOR, GBL (MLST8), PRAS40 (AKT1S1)
  mTORC1/PRAS40/DEPTOR/14-3-3 family {inactive} = complex of Raptor (RPTOR) {O-phospho-L-serine at 722, O-phospho-L-serine at 792}, mTOR, DEPTOR, GBL (MLST8), PRAS40 (AKT1S1), 14-3-3 family
Evidence (PubMed): 18439900

Step 46.
eEF2 => eEF2 {inactive, O-phospho-L-threonine at 57}
Catalysed by: eEF2K
Evidence (PubMed): 11500364

Step 47. Complex assembly
BNIP3 + RHEB/GTP {active} => RHEB/GTP/BNIP3 {inactive}
Where:
  RHEB/GTP/BNIP3 {inactive} = complex of RHEB, BNIP3, GTP
Evidence (PubMed): 17928295

Participating genes (66): AKT1, AKT1S1, ATG13, BNIP3, BRAF, BTRC, CCNE1, CDK2, CLIP1, CYCS, DDIT4, DEPTOR, EEF2, EEF2K, EIF4A1, EIF4B, EIF4E, EIF4EBP1, FBXW11, HRAS, IKBKB, IRS1, KRAS, MAP2K1, MAP2K2, MAPK1, MAPK3, MAPKAP1, MLST8, MTOR, NRAS, PDCD4, PDPK1, PLD1, PLD2, PML, POLDIP3, PPARGC1A, PRKCA, PRR5, RAF1, RB1CC1, RHEB, RICTOR, RPS6KA1, RPS6KB1, RPTOR, RRAGA, RRAGB, RRAGC, RRAGD, RRN3, SFN, SGK1, SREBF1, TSC1, TSC2, ULK1, ULK2, YWHAB, YWHAE, YWHAG, YWHAH, YWHAQ, YWHAZ, YY1

Name of the pathway: mTOR signaling pathway
NCI-Nature Pathway Interaction Database mtor_4pathway

Outcomes:
- macroautophagy: negative regulators: mTORC1/ULK1-2/ATG13/FIP200
- positive regulation of translational initiation: activated by: SKAR/EJC/mRNA cap binding complex/p70S6K
- regulation of actin cytoskeleton organization: activated by: mTORC2 {active}
- translational initiation: activated by: 4E-BP1/eIF4E {inactive, form 1}
- rRNA transcription: activated by: TIFIA (RRN3) {O-phospho-L-serine at 44}
- regulation of protein stability: activated by: mTORC2 {active}
- lipid biosynthetic process: activated by: SREBP1 (SREBF1)
- proteasomal ubiquitin-dependent protein catabolic process: activated by: beta TrCP1-2